Organism: Streptococcus suis 05ZYH33
Source: RegPrecise 3
Regulator type: RNA regulatory element
Size: 2 genes in 1 operons
Method: comparative genomics reconstruction; positions are relative to the first gene's start codon

Regulated operons:
- SSU05_1367-thrS. Element: GTTATAATAGCTTTT... at -239 (score 83.2). Genes: SSU05_1367: hypothetical protein; thrS (SSU05_1366): Threonyl-tRNA synthetase (EC 6.1.1.3).

Regulon: T-box(Thr) regulon
Biological process: Amino acid metabolism
Effector: Thr-tRNA
Regulator family: RF00230
Regulog: T-box(Thr) - Streptococcaceae
